The quantitative system pharmacology approach for a schizophrenia model is based on actual preclinical neurophysiology and human neuroanatomy
Has the Time Come for Predictive Computer Modeling in CNS Drug Discovery and Development?. H Geerts, et al. CPT Pharmacometrics Syst Pharmacol. 2012 Nov;1(11):e16. PMC3600733, F2

The quantitative system pharmacology approach for a schizophrenia model is based on actual preclinical neurophysiology and human neuroanatomy. For instance, the different types (direct vs. indirect pathway projecting) of striatal medium spiny neurons (MSN) are driven by cortical afferents, gated by the amygdala and hippocampal projections and their activity is modulated by dopaminergic afferents from the ventral tegmentum area (in the case of the N accumbens), cholinergic input from local tonically active interneurons, serotonergic afferents from dorsal raphe, and noradrenergic projections from the locus coeruleus. All these processes modulate the MSN membrane potential that further define the timing of the action potential train into the other subcortical regions and ultimately through the thalamus back to the cortex. The model output is calculated as an information content (i.e., bandwidth) from the action potential spike train in the MSN (see text for a detailed description). A larger cortical network of 120 neurons (80 pyramidal cells and 40 inhibitory interneurons) simulates the cortical pathology and pharmacology that drives the MSN activity. The D1-mediated direct pathway MSN then further projects into GPi; the D2-mediated indirect pathway projects to the GPe and STN before converging in the GPi and further projecting to thalamic nuclei. The number of circles reflect the total number of cells simulated in the network except for the cortical model (where there are 120 neurons). There are 16 neurons in the GPe, GPi, and STN and four excitatory and four inhibitory cells in the thalamic nuclei. At various positions in the circuit, different types of neuromodulatory receptors (29 in total) mediate the effect of various neurotransmitters on the membrane excitability and subsequently the nature of the emergent network properties. These receptors are indicated by tags like D1 (dopamine D1), M1 (muscarinic M1 receptor), and 5HT4 (serotonin-receptor type 4), and affect various ion channels (indicated by Kir (indirect rectifier K+ channel), Nap (persistent Na+-channel), Hva (high-threshold activated Ca++-channel), leak (leak current), etc.). The specific interaction between neuromodulatory receptors and voltage-gated ion-channels is derived from the preclinical literature data. By virtue of their pharmacology, drugs might affect certain postsynaptic receptors as they enter in competition with the endogenous neurotransmitter and affect neuronal membrane excitability through changes in appropriate ion-channel conductances. BC, basket cell interneuron; GPe, globus pallidus externa, GPi, globus pallidus interna; Pyr, pyramidal cell; RE, reticular (inhibitory) cell; STN, subthalamic nucleus; TC, thalamocortical cell.

Text mining of the figure suggests these Homo sapiens genes: KDR, IH, CA1, CAT
